Aminoalkylphosphonates (cpd36861) in ModelSEED biochemistry

Synonyms: an (aminoalkyl)phosphonate

MetaCyc Aminoalkylphosphonates

Formed in:
- H2O [inside] + ATP [inside] + Aminoalkylphosphonates [outside] => ADP [inside] + Phosphate [inside] + H+ [inside] + Aminoalkylphosphonates [inside] (rxn44715)